4-nitrobenzylthioinosine
Mus musculus, Comparative Toxicogenomics Database, MeSH C001789

Interactions in context:
- 4-nitrobenzylthioinosine inhibits the reaction [N(4)-hydroxycytidine results in increased expression of ASNS mRNA] (PMID 37748715)
- 4-nitrobenzylthioinosine inhibits the reaction [cordycepin results in decreased expression of CEBPB mRNA] (PMID 22537056)
- 4-nitrobenzylthioinosine inhibits the reaction [N(4)-hydroxycytidine results in increased expression of CHAC1 mRNA] (PMID 37748715)
- 4-nitrobenzylthioinosine inhibits the reaction [N(4)-hydroxycytidine results in increased expression of DDIT3 mRNA] (PMID 37748715)
- 4-nitrobenzylthioinosine inhibits the reaction [N(4)-hydroxycytidine results in increased expression of HERPUD1 mRNA] (PMID 37748715)
- 4-nitrobenzylthioinosine inhibits the reaction [N(4)-hydroxycytidine results in decreased expression of LGALS1 mRNA] (PMID 37748715)
- 4-nitrobenzylthioinosine inhibits the reaction [N(4)-hydroxycytidine results in increased expression of MTHFD2 mRNA] (PMID 37748715)
- 4-nitrobenzylthioinosine inhibits the reaction [cordycepin results in decreased activity of MTOR protein] (PMID 22537056)
- 4-nitrobenzylthioinosine inhibits the reaction [N(4)-hydroxycytidine results in increased expression of NUPR1 mRNA] (PMID 37748715)
- 4-nitrobenzylthioinosine inhibits the reaction [cordycepin results in decreased expression of PPARG mRNA] (PMID 22537056)
- 4-nitrobenzylthioinosine inhibits the reaction [SLC29A1 protein alternative form results in increased uptake of Adenosine] (PMID 11179696)
- 4-nitrobenzylthioinosine inhibits the reaction [SLC29A1 protein results in increased uptake of Adenosine] (PMID 11179696)
- 4-nitrobenzylthioinosine inhibits the reaction [SLC29A1 protein results in increased uptake of Uridine] (PMID 11085929)
- [4-nitrobenzylthioinosine results in decreased activity of SLC29A1 protein] inhibits the reaction [Oxygen deficiency results in increased abundance of Adenosine] (PMID 23437309)
- 4-nitrobenzylthioinosine inhibits the reaction [N(4)-hydroxycytidine results in decreased expression of SLC44A4 mRNA] (PMID 37748715)
- 4-nitrobenzylthioinosine inhibits the reaction [N(4)-hydroxycytidine results in increased expression of SLC7A1 mRNA] (PMID 37748715)
- 4-nitrobenzylthioinosine inhibits the reaction [N(4)-hydroxycytidine results in increased expression of STC2 mRNA] (PMID 37748715)
- 4-nitrobenzylthioinosine inhibits the reaction [N(4)-hydroxycytidine results in increased expression of TRIB3 mRNA] (PMID 37748715)

Effects on cell and tissue processes:
- 4-nitrobenzylthioinosine inhibits the reaction [N(4)-hydroxycytidine results in decreased blastocyst growth], in Embryo, Mammalian, Blastocyst (PMID 37748715)
- 4-nitrobenzylthioinosine inhibits the reaction [Thymidine results in decreased cell population proliferation], in T-Lymphocytes, Cell Line, Tumor (PMID 8335084)
- 4-nitrobenzylthioinosine inhibits the reaction [cordycepin results in decreased fat cell differentiation], in 3T3-L1 Cells (PMID 22537056)
